EC 1.1.99.1: choline dehydrogenase (BRENDA) (part 2 of 2)
Reaction: choline + acceptor = Betaine aldehyde + reduced acceptor

McClatchie, T.; Meredith, M.; Ouedraogo, M.O.; Slow, S.; Lever, M.; Mann, M.R.W.; Zeisel, S.H.; Trasler, J.M.; Baltz, J.M. Betaine is accumulated via transient choline dehydrogenase activation during mouse oocyte meiotic maturation (2017), J. Biol. Chem., 292, 13784-13794 .
Organisms: Mus musculus
Protein: Chdh (Q8BJ64)
Inhibitors (-): 3,3-dimethylbutanol (completely blocks activity)
Source tissue: kidney; oocyte (CHDH transcripts and protein are found in oocytes. CHDH becomes highly active during oocyte meiotic maturation and is inactive after fertilization. Endogenous betaine is present at low levels in germinal vesicle stage mouse oocytes before ovulation and reaches high levels in the mature, ovulated egg)
Names used: CHDH